Pathway figure: The influence of CBF-ox on auxin signaling pathway
Paper: Transcriptome Profiling Reveals the Negative Regulation of Multiple Plant Hormone Signaling Pathways Elicited by Overexpression of C-Repeat Binding Factors. Aixin Li, et al. Front Plant Sci. 2017;8:1647. PMC5613223, F6
Text mining of the figure suggests these Homo sapiens genes: CDKN2A, NIT2, TYRP1, SERPINA5

Caption: The influence of CBF-ox on auxin signaling pathway. For presumptive IAA biosynthesis pathways in plants, blue arrows indicate the tryptophan synthetic pathway in the chloroplast; a thin dashed black arrow denotes the tryptophan-independent IAA biosynthetic pathway; purple arrows indicate IPA biosynthetic pathway; red arrows indicate the indole alkaloid and serotonin biosynthetic pathway; green arrows indicate the Brassicaceae species-specific pathway. IAA transportation and signal transduction routes are also shown. Genes significantly changed in CBF2-ox or CBF3-ox plants are labeled by red stars.
